Type: protein
Organism: Homo sapiens

Targets:
1. [this protein] up-regulates the activity of CENP-A nucleosome (complex) by binding. PMID 20566683
2. [this protein] is a component of CCAN complex (complex). PMID 18007590

Regulator: CENPN
Identifier: Q96H22
Protein name: Centromere protein N